Ortholog: uncharacterized protein
KEGG ortholog K09785

[Functional classification]
  KEGG Orthology (KO) > Not Included in Pathway or Brite > Poorly characterized > Function unknown

[Cross-references]
  COG: COG2380
